Leuprolide
Homo sapiens, Comparative Toxicogenomics Database, MeSH D016729

Leuprolide results in increased expression of protein:
- BAX, CASP3, CASP9 (PMID 15965100)

Leuprolide results in decreased expression of protein:
- CLDN4, CLDN8 (PMID 21761342)
- LHB (PMID 10221860)

Leuprolide affects the localization of protein:
- CYCS (PMID 15965100)

Interactions in context:
- Leuprolide inhibits the reaction [IGF1 protein results in increased phosphorylation of AKT1 protein] (PMID 17143537)
- Leuprolide inhibits the reaction [IGF1 protein results in increased expression of and affects the localization of [ITGA5 protein binds to ITGB3 protein]] (PMID 17143537)
- Leuprolide results in decreased expression of and results in decreased phosphorylation of IGF1R protein (PMID 17143537)
- Leuprolide inhibits the reaction [SLC22A2 protein results in increased uptake of 4-(4-dimethylaminostyryl)-1-methylpyridinium] (PMID 21599003)
